epigallocatechin-3-O-gallate epigallocatechin dimer
Mus musculus, Comparative Toxicogenomics Database, MeSH C576796

Epigallocatechin-3-O-gallate epigallocatechin dimer results in decreased phosphorylation of protein:
- Egfr, Stat3 (PMID 35970427)
